# ATF/CREB family transcription factor
KEGG ortholog K21548
Symbol: CREBZF

[Functional classification]
- KEGG Orthology (KO) > Brite Hierarchies > Protein families: genetic information processing > Transcription factors
- Transcription factors > Eukaryotic type > Basic leucine zipper (bZIP) > AP-1(-like) components, CRE-BP/ATF

[Genes in model organisms]
- Homo sapiens (human): CREBZF
- Mus musculus (house mouse): Crebzf
- Rattus norvegicus (rat): Crebzf
- Danio rerio (zebrafish): crebzf

[References]
- Misra V et al. Zhangfei is a potent and specific inhibitor of the host cell factor-binding transcription factor Luman. J Biol Chem 280:15257-66 (2005) PMID:15705566
